Hydrogen Peroxide
Cavia, Comparative Toxicogenomics Database, MeSH D006861

Hydrogen Peroxide results in decreased activity of protein:
- CRYZ (PMID 1370456)

Interactions in context:
- NADP inhibits the reaction [Hydrogen Peroxide results in decreased activity of CRYZ protein] (PMID 1370456)
